References for The Round Window Membrane (RWM) Family (TC 1.I.4)
============================================================

Goycoolea, M.V. and L. Lundman. (1997). Round window membrane. Structure function and permeability: a review. Microsc Res Tech 36: 201-211.
Hellström, S., P.O. Eriksson, Y.J. Yoon, and U. Johansson. (1997). Interactions between the middle ear and the inner ear: bacterial products. Ann. N.Y. Acad. Sci. 830: 110-119.
Jero, J., A.N. Mhatre, C.J. Tseng, R.E. Stern, D.E. Coling, J.A. Goldstein, K. Hong, W.W. Zheng, A.T. Hoque, and A.K. Lalwani. (2001). Cochlear gene delivery through an intact round window membrane in mouse. Hum Gene Ther 12: 539-548.
Juhn, S.K., Y. Hamaguchi, and M. Goycoolea. (1989). Review of round window membrane permeability. Acta Otolaryngol Suppl 457: 43-48.
Lin, Y.C., H.C. Chen, H.K. Chen, Y.Y. Lin, C.Y. Kuo, H. Wang, C.L. Hung, C.P. Shih, and C.H. Wang. (2019). Ultrastructural Changes Associated With the Enhanced Permeability of the Round Window Membrane Mediated by Ultrasound Microbubbles. Front Pharmacol 10: 1580.
Mohammadian, F., A. Eatemadi, and H. Daraee. (2017). Inner ear drug delivery using liposomes. Cell Mol Biol (Noisy-le-grand) 63: 28-33.
Yang, K.J., J. Son, S.Y. Jung, G. Yi, J. Yoo, D.K. Kim, and H. Koo. (2018). Optimized phospholipid-based nanoparticles for inner ear drug delivery and therapy. Biomaterials 171: 133-143.
Zhang, Y., H. Su, L. Wen, F. Yang, and G. Chen. (2016). Mathematical modeling for local trans-round window membrane drug transport in the inner ear. Drug Deliv 23: 3082-3087.